Curated chemical-gene interactions, Comparative Toxicogenomics Database
Organism: Gallus gallus

Effects on cell and tissue processes:
- [Thiram affects carboxylic acid metabolic process] which results in increased abundance of the compound, in Heart (PMID 36288636)

Compound: 4-hydroxyphenyllactic acid (MeSH C001418)
